MNXR158664: Acetyl Coenzyme A C-Acyltransferase

Reaction: (3Z)-dodecenoyl-CoA + acetyl-CoA + 4 H(+) = CoA + 3-Oxomyrist-5-Enoyl Coenzyme A
Mass and charge balanced.
Compounds:
- (3Z)-dodecenoyl-CoA (MNXM1103969; chebi:58543), C33H52N7O17P3S, charge -4, SMILES CCCCCCCC/C=C\CC(=O)SCCNC(=O)CCNC(=O)[C@H](O)C(C)(C)COP(=O)([O-])OP(=O)([O-])OC[C@H]1O[C@@H](N2C=NC3=C2N=CN=C3N)[C@H](O)[C@@H]1OP(=O)([O-])[O-]
- acetyl-CoA (MNXM1104266; chebi:57288), C23H34N7O17P3S, charge -4, SMILES CC(=O)SCCNC(=O)CCNC(=O)[C@H](O)C(C)(C)COP(=O)([O-])OP(=O)([O-])OC[C@H]1O[C@@H](N2C=NC3=C2N=CN=C3N)[C@H](O)[C@@H]1OP(=O)([O-])[O-]
- H(+) (MNXM1; mnx:PROTON), H, charge 1, SMILES [H+]
- CoA (MNXM727276; chebi:57287), C21H32N7O16P3S, charge -4, SMILES CC(C)(COP(=O)([O-])OP(=O)([O-])OC[C@H]1O[C@@H](N2C=NC3=C2N=CN=C3N)[C@H](O)[C@@H]1OP(=O)([O-])[O-])[C@@H](O)C(=O)NCCC(=O)NCCS
- 3-Oxomyrist-5-Enoyl Coenzyme A (MNXM744551; biggM:M00885), C35H58N7O18P3S, charge 0, SMILES CCCCCCCC/C=C/CC(=O)CC(=O)SCCNC(=O)CCNC(=O)[C@H](O)C(C)(C)COP(=O)(O)OP(=O)(O)OC[C@H]1O[C@@H](N2C=NC3=C2N=CN=C3N)[C@H](O)[C@@H]1OP(=O)(O)O

The same reaction in each source database:
- BiGG HMR_3237 (Acetyl Coenzyme A C-Acyltransferase): Acetyl-CoA + 3-dodecenoyl CoA = Coenzyme A + 3-Oxomyrist-5-Enoyl Coenzyme A
- BiGG HMR_3353 (Acetyl Coenzyme A C-Acyltransferase): Acetyl-CoA + 3-dodecenoyl CoA = Coenzyme A + 3-Oxomyrist-5-Enoyl Coenzyme A
